Text mining of the figure suggests these Homo sapiens genes: PCBP1, HFE, TFR2, CP

Caption: Transferrin has two iron binding sites which have high affinity for Fe (III). Diferric transferrin binds to transferrin receptor-1 (TrF-1) which is then endocytosed. The endocytic vesicle is acidified by the actions of a vesicular ATPase (V-ATPase) which is a proton pump, actively moving H+ into the vesicle. At low pH, transferrin releases its cargo of iron which can leave the endocytic vesicle either through ferroportin or by co-transport with H+ through the divalent metal transporter-1 (DMT1). Iron may then transit through what is called the labile iron pool (LIP) to sites of storage or utilization, or may leave the cell through ferroportin present in the plasma membrane. Iron can also enter the LIP from heme which is broken down by heme oxygenase. Iron brought into the cells can regulate the activities of the iron regulatory proteins-1 and -2 (), which in turn regulate proteins involved in iron metabolism. It can also be chaperoned by PCBP1 to safe storage in ferritin. The protein hepcidin regulates ferroportin levels by triggering its degradation. In turn, hepcidin is regulated by HFE which triggers an increase in hepcidin synthesis. HFE is normally bound to transferrin receptor-1 (TfR-1), but the binding site is also recognized by diferric transferrin which competes with HFE for binding. The HFE is released and binds to transferrin receptor-2 (TfR-2) which triggers a signaling pathway up-regulating hepcidin. The movement of iron out of the cell by ferroportin is enhanced by the ferroxidase activities of ceruloplasmin (Cp) and/or hephaestin. In this figure, dotted lines indicate movement and solid lines indicate descriptors. The labile iron pool (LIP) is surrounded by a dotted line indicating that the LIP is not a discrete entity located within an organelle, but likely exists throughout the cytoplasm.
Paper: Iron metabolism in the eye, a review. M. Goralska, et al. Exp Eye Res. ;88(2):204-215. PMC3746754, F2
Pathway figure: Iron metabolism in the eye, a review
